Reaction: H(+) + O2 + NADPH + 4alpha-hydroxymethyl-4beta-methylzymosterol = NADP(+) + 4beta-methylzymosterol-4alpha-carbaldehyde + 2 H2O
Mass and charge balanced.
Compounds:
- H(+) (MNXM1; mnx:PROTON), H, charge 1, SMILES [H+]
- O2 (MNXM735438; chebi:15379), O2, charge 0, SMILES O=O
- NADPH (MNXM738702; chebi:57783), C21H26N7O17P3, charge -4, SMILES NC(=O)C1=CN([C@@H]2O[C@H](COP(=O)([O-])OP(=O)([O-])OC[C@H]3O[C@@H](N4C=NC5=C4N=CN=C5N)[C@H](OP(=O)([O-])[O-])[C@@H]3O)[C@@H](O)[C@H]2O)C=CC1
- 4alpha-hydroxymethyl-4beta-methylzymosterol (MNXM738830; chebi:87289), C29H48O2, charge 0, SMILES CC(C)=CCC[C@@H](C)[C@H]1CC[C@H]2C3=C(CC[C@]12C)[C@@]1(C)CC[C@H](O)[C@@](C)(CO)[C@@H]1CC3
- NADP(+) (MNXM5; chebi:58349), C21H25N7O17P3, charge -3, SMILES NC(=O)C1=CC=C[N+]([C@@H]2O[C@H](COP(=O)([O-])OP(=O)([O-])OC[C@H]3O[C@@H](N4C=NC5=C4N=CN=C5N)[C@H](OP(=O)([O-])[O-])[C@@H]3O)[C@@H](O)[C@H]2O)=C1
- 4beta-methylzymosterol-4alpha-carbaldehyde (MNXM739477; chebi:87287), C29H46O2, charge 0, SMILES CC(C)=CCC[C@@H](C)[C@H]1CC[C@H]2C3=C(CC[C@]12C)[C@@]1(C)CC[C@H](O)[C@@](C)(C=O)[C@@H]1CC3
- H2O (WATER; mnx:WATER), H2O, charge 0, SMILES [H]O[H]

The same reaction in each source database:
- ModelSEED: NADPH + O2 + H+ + 4alpha-hydroxymethyl-4beta-methyl-5alpha-cholesta-8,24-dien-3beta-ol = 2 H2O + NADP + 4alpha-formyl-4beta-methyl-5alpha-cholesta-8,24-dien-3beta-ol

Names: RXN66-311.c.metaexp.NADP_NADPH; RXN66-311.e.metaexp.NADP_NADPH; RXN66-311.r.metaexp.NADP_NADPH
EC numbers: 1.14.13.72 (Transferred entry: 1.14.18.9)
Source identifiers: ModelSEED rxn26909, ModelSEED rxn37511, ModelSEED rxn37513
MetaNetX MNXR177924
